SavB, Cytochrome P450 (MITE MITE0000495; uniprot UPI000EB4BB5B, genpept RKT69193.1)

Cofactors: Heme, Fe
Cytochrome P450 catalyzes biaryl bond formation

Reaction 1: biaryl bond formation, oxidation. SavB catalyses C-C biaryl bond formation between Tyr-His on the MRYVH motif
  CC(=O)NC(Cc1ccc(O)cc1)C(=O)NC(C(=O)NC(Cc1c[nH]cn1)C(=O)O)C(C)C => CC(=O)NC1Cc2ccc(O)c(c2)-c2nc(c[nH]2)CC(C(=O)O)NC(=O)C(C(C)C)NC1=O (In vitro reactions explored the tolerance of SavB for Tyr and Trp in position 5 of MRYVH motif.) [intermediate]
  reaction SMARTS: [#8:1]=[#6:2](-[#6:15](-[#6:18]-[#6:19]1:[#6:30]:[#6:29]:[#6:28](-[#8:31]):[#6:21]:[#6:20]:1)-[#7:16]-[#6:17](=[#8:33])-[#6:32])-[#7:3]-[#6:4](-[#6:8](=[#8:14])-[#7:9]-[#6:10](-[#6:25]-[#6:24]1:[#6:26]:[#7:27]:[#6:22]:[#7:23]:1)-[#6:11](=[#8:13])-[#8:12])-[#6:5](-[#6:7])-[#6:6]>>[#8:1]=[#6:2]1-[#6:15](-[#6:18]-[#6:19]2:[#6:20]:[#6:21]:[#6:28](-[#8:31]):[#6:29](-[#6:22]3:[#7:27]:[#6:26]:[#6:24](-[#6:25]-[#6:10](-[#6:11](=[#8:13])-[#8:12])-[#7:9]-[#6:8](=[#8:14])-[#6:4](-[#6:5](-[#6:7])-[#6:6])-[#7:3]-1):[#7:23]:3):[#6:30]:2)-[#7:16]-[#6:17](=[#8:33])-[#6:32]
  evidence: Heterologous expression, Inference from genomic data and chemical structure; doi:10.1021/jacsau.6c00500
Reaction 2: biaryl bond formation, oxidation. Biaryl C-C Tyr-His cross-link on synthetic Nle-RYVH substrate
  CCCCC([NH3+])C(=O)NC(CCCNC(=N)N)C(=O)NC(Cc1ccc(O)cc1)C(=O)NC(C(=O)NC(Cc1c[nH]cn1)C(=O)O)C(C)C => CCCCC([NH3+])C(=O)NC(CCCNC(=N)N)C(=O)NC1Cc2ccc(O)c(c2)-c2nc(c[nH]2)CC(C(=O)O)NC(=O)C(C(C)C)NC1=O
  reaction SMARTS: [#8:1]=[#6:2](-[#7:9]-[#6:10](-[#6:18](=[#8:49])-[#7:19]-[#6:20](-[#6:35](=[#8:48])-[#7:36]-[#6:37](-[#6:41](=[#8:47])-[#7:42]-[#6:43](-[#6:44](=[#8:46])-[#8:45])-[#6:28]-[#6:27]1:[#6:29]:[#7:30]:[#6:25]:[#7:26]:1)-[#6:38](-[#6:40])-[#6:39])-[#6:21]-[#6:22]1:[#6:33]:[#6:32]:[#6:31](-[#8:34]):[#6:24]:[#6:23]:1)-[#6:11]-[#6:12]-[#6:13]-[#7:14]-[#6:15](=[#7:17])-[#7:16])-[#6:3](-[#6:5]-[#6:6]-[#6:7]-[#6:8])-[#7;+:4]>>[#8:1]=[#6:2](-[#7:9]-[#6:10](-[#6:18](=[#8:49])-[#7:19]-[#6:20]1-[#6:35](=[#8:48])-[#7:36]-[#6:37](-[#6:41](=[#8:47])-[#7:42]-[#6:43](-[#6:44](=[#8:46])-[#8:45])-[#6:28]-[#6:27]2:[#6:29]:[#7:30]:[#6:25](:[#7:26]:2)-[#6:24]2:[#6:31](-[#8:34]):[#6:32]:[#6:33]:[#6:22](:[#6:23]:2)-[#6:21]-1)-[#6:38](-[#6:40])-[#6:39])-[#6:11]-[#6:12]-[#6:13]-[#7:14]-[#6:15](=[#7:17])-[#7:16])-[#6:3](-[#6:5]-[#6:6]-[#6:7]-[#6:8])-[#7;+:4]
  evidence: In vitro assay; doi:10.1021/jacsau.6c00500
Reaction 3: biaryl bond formation, oxidation. Biaryl C-C Tyr-Tyr cross-link on synthetic Nle-RYLY substrate
  CCCCC([NH3+])C(=O)NC(CCCNC(=N)N)C(=O)NC(Cc1ccc(O)cc1)C(=O)NC(CC(C)C)C(=O)NC(Cc1ccc(O)cc1)C(=O)O => CCCCC([NH3+])C(=O)NC(CCCNC(=N)N)C(=O)NC1Cc2ccc(O)c(c2)-c2cc(ccc2O)CC(C(=O)O)NC(=O)C(CC(C)C)NC1=O
  reaction SMARTS: [#8:1]=[#6:2](-[#7:9]-[#6:10](-[#6:18](=[#8:52])-[#7:19]-[#6:20](-[#6:29](=[#8:51])-[#7:30]-[#6:31](-[#6:36](=[#8:50])-[#7:37]-[#6:38](-[#6:47](=[#8:49])-[#8:48])-[#6:39]-[#6:40]1:[#6:46]:[#6:45]:[#6:43](-[#8:44]):[#6:42]:[#6:41]:1)-[#6:32]-[#6:33](-[#6:35])-[#6:34])-[#6:21]-[#6:22]1:[#6:27]:[#6:26]:[#6:25](-[#8:28]):[#6:24]:[#6:23]:1)-[#6:11]-[#6:12]-[#6:13]-[#7:14]-[#6:15](=[#7:17])-[#7:16])-[#6:3](-[#6:5]-[#6:6]-[#6:7]-[#6:8])-[#7;+:4]>>[#8:1]=[#6:2](-[#7:9]-[#6:10](-[#6:18](=[#8:52])-[#7:19]-[#6:20]1-[#6:29](=[#8:51])-[#7:30]-[#6:31](-[#6:36](=[#8:50])-[#7:37]-[#6:38](-[#6:47](=[#8:49])-[#8:48])-[#6:39]-[#6:40]2:[#6:46]:[#6:45](-[#6:24]3:[#6:25](-[#8:28]):[#6:26]:[#6:27]:[#6:22](:[#6:23]:3)-[#6:21]-1):[#6:43](-[#8:44]):[#6:42]:[#6:41]:2)-[#6:32]-[#6:33](-[#6:35])-[#6:34])-[#6:11]-[#6:12]-[#6:13]-[#7:14]-[#6:15](=[#7:17])-[#7:16])-[#6:3](-[#6:5]-[#6:6]-[#6:7]-[#6:8])-[#7;+:4]
  evidence: In vitro assay; doi:10.1021/jacsau.6c00500
Reaction 4: biaryl bond formation, oxidation. Biaryl C-N Tyr-Trp cross-link on synthetic Nle-RYLW substrate
  CCCCC([NH3+])C(=O)NC(CCCNC(=N)N)C(=O)NC(Cc1ccc(O)cc1)C(=O)NC(CC(C)C)C(=O)NC(Cc1c[nH]c2ccccc12)C(=O)O => CCCCC([NH3+])C(=O)NC(CCCNC(=N)N)C(=O)NC1Cc2ccc(O)c(c2)-n2cc(c3ccccc32)CC(C(=O)O)NC(=O)C(CC(C)C)NC1=O
  reaction SMARTS: [#8:1]=[#6:2](-[#7:9]-[#6:10](-[#6:18](=[#8:54])-[#7:19]-[#6:20](-[#6:29](=[#8:53])-[#7:30]-[#6:31](-[#6:36](=[#8:52])-[#7:37]-[#6:38](-[#6:49](=[#8:51])-[#8:50])-[#6:39]-[#6:40]1:[#6:48]2:[#6:43](:[#6:44]:[#6:45]:[#6:46]:[#6:47]:2):[#7:42]:[#6:41]:1)-[#6:32]-[#6:33](-[#6:35])-[#6:34])-[#6:21]-[#6:22]1:[#6:27]:[#6:26]:[#6:25](-[#8:28]):[#6:24]:[#6:23]:1)-[#6:11]-[#6:12]-[#6:13]-[#7:14]-[#6:15](=[#7:17])-[#7:16])-[#6:3](-[#6:5]-[#6:6]-[#6:7]-[#6:8])-[#7;+:4]>>[#8:1]=[#6:2](-[#7:9]-[#6:10](-[#6:18](=[#8:54])-[#7:19]-[#6:20]1-[#6:29](=[#8:53])-[#7:30]-[#6:31](-[#6:36](=[#8:52])-[#7:37]-[#6:38](-[#6:49](=[#8:51])-[#8:50])-[#6:39]-[#6:40]2:[#6:48]3:[#6:43](:[#6:44]:[#6:45]:[#6:46]:[#6:47]:3):[#7:42](-[#6:26]3:[#6:25](-[#8:28]):[#6:24]:[#6:23]:[#6:22](:[#6:27]:3)-[#6:21]-1):[#6:41]:2)-[#6:32]-[#6:33](-[#6:35])-[#6:34])-[#6:11]-[#6:12]-[#6:13]-[#7:14]-[#6:15](=[#7:17])-[#7:16])-[#6:3](-[#6:5]-[#6:6]-[#6:7]-[#6:8])-[#7;+:4]
  evidence: In vitro assay; doi:10.1021/jacsau.6c00500

References: doi:10.1021/jacsau.6c00500